Enzyme class EC 5.4.3.-: Isomerases > Intramolecular transferases > Transferring amino groups

Members:

- EC 5.4.3.1: Deleted entry
- EC 5.4.3.2: lysine 2,3-aminomutase. L-lysine = (3S)-3,6-diaminohexanoate
- EC 5.4.3.3: lysine 5,6-aminomutase. (1) (3S)-3,6-diaminohexanoate = (3S,5S)-3,5-diaminohexanoate. (2) D-lysine = (2R,5S)-2,5-diaminohexanoate
- EC 5.4.3.4: Transferred entry: 5.4.3.3 (lysine 5,6-aminomutase)
- EC 5.4.3.5: D-ornithine 4,5-aminomutase. D-ornithine = (2R,4S)-2,4-diaminopentanoate
- EC 5.4.3.6: tyrosine 2,3-aminomutase. L-tyrosine = 3-amino-3-(4-hydroxyphenyl)propanoate
- EC 5.4.3.7: leucine 2,3-aminomutase. L-leucine = (3R)-beta-leucine
- EC 5.4.3.8: glutamate-1-semialdehyde 2,1-aminomutase. (S)-4-amino-5-oxopentanoate = 5-aminolevulinate
- EC 5.4.3.9: glutamate 2,3-aminomutase. L-glutamate = 3-aminopentanedioate
- EC 5.4.3.10: phenylalanine aminomutase (L-beta-phenylalanine forming). L-phenylalanine = (3R)-beta-phenylalanine
- EC 5.4.3.11: phenylalanine aminomutase (D-beta-phenylalanine forming). L-phenylalanine = (S)-3-amino-3-phenylpropanoate
